CYTH1: pathway-derived functional interactions
Reactome functional interaction network. Organism: Homo sapiens.

- CYTH1 acts on [activation, same complex, shared input] ARF1.